Peptidoglycan biosynthesis in Nostoc punctiforme (strain ATCC 29133 / PCC 73102)

Class: Cell wall biogenesis

Member: D-alanine--D-alanine ligase, gene ddl (Npun_R6628), UniProt B2J0J6, EC 6.3.2.4
  2 D-alanine + ATP = D-alanyl-D-alanine + ADP + phosphate + H(+) [RHEA:11224]
  Cofactors: Mg(2+), Mn(2+)
  Location: Cytoplasm
  Function: Cell wall formation.
  Evidence for the pathway: by sequence model
Member: Phospho-N-acetylmuramoyl-pentapeptide-transferase, gene mraY (Npun_F3940), UniProt B2J5G4, EC 2.7.8.13
  UDP-N-acetyl-alpha-D-muramoyl-L-alanyl-gamma-D-glutamyl-meso-2,6-diaminopimeloyl-D-alanyl-D-alanine + di-trans,octa-cis-undecaprenyl phosphate = di-trans,octa-cis-undecaprenyl diphospho-N-acetyl-alpha-D-muramoyl-L-alanyl-D-glutamyl-meso-2,6-diaminopimeloyl-D-alanyl-D-alanine + UMP [RHEA:28386]
  Cofactors: Mg(2+)
  Location: Cell inner membrane; Multi-pass membrane protein
  Evidence for the pathway: by sequence model
Member: UDP-N-acetylenolpyruvoylglucosamine reductase, gene murB (Npun_F0447), UniProt B2J718, EC 1.3.1.98
  UDP-N-acetyl-alpha-D-muramate + NADP(+) = UDP-N-acetyl-3-O-(1-carboxyvinyl)-alpha-D-glucosamine + NADPH + H(+) [RHEA:12248]
  Cofactors: FAD
  Location: Cytoplasm
  Evidence for the pathway: by sequence model
Member: UDP-N-acetylmuramate--L-alanine ligase, gene murC (Npun_F0446), UniProt B2J717, EC 6.3.2.8
  UDP-N-acetyl-alpha-D-muramate + L-alanine + ATP = UDP-N-acetyl-alpha-D-muramoyl-L-alanine + ADP + phosphate + H(+) [RHEA:23372]
  Location: Cytoplasm
  Evidence for the pathway: by sequence model
Member: UDP-N-acetylmuramoylalanine--D-glutamate ligase, gene murD (Npun_R4009), UniProt B2J6I3, EC 6.3.2.9
  UDP-N-acetyl-alpha-D-muramoyl-L-alanine + D-glutamate + ATP = UDP-N-acetyl-alpha-D-muramoyl-L-alanyl-D-glutamate + ADP + phosphate + H(+) [RHEA:16429]
  Location: Cytoplasm
  Function: Cell wall formation. Catalyzes the addition of glutamate to the nucleotide precursor UDP-N-acetylmuramoyl-L-alanine (UMA).
  Evidence for the pathway: by sequence model
Member: UDP-N-acetylglucosamine--N-acetylmuramyl-(pentapeptide) pyrophosphoryl-undecaprenol N-acetylglucosamine transferase, gene murG (Npun_F2411), UniProt B2J8J9, EC 2.4.1.227
  di-trans,octa-cis-undecaprenyl diphospho-N-acetyl-alpha-D-muramoyl-L-alanyl-D-glutamyl-meso-2,6-diaminopimeloyl-D-alanyl-D-alanine + UDP-N-acetyl-alpha-D-glucosamine = di-trans,octa-cis-undecaprenyl diphospho-[N-acetyl-alpha-D-glucosaminyl-(1->4)]-N-acetyl-alpha-D-muramoyl-L-alanyl-D-glutamyl-meso-2,6-diaminopimeloyl-D-alanyl-D-alanine + UDP + H(+) [RHEA:31227]
  Location: Cell inner membrane; Peripheral membrane protein; Cytoplasmic side
  Function: Cell wall formation. Catalyzes the transfer of a GlcNAc subunit on undecaprenyl-pyrophosphoryl-MurNAc-pentapeptide (lipid intermediate I) to form undecaprenyl-pyrophosphoryl-MurNAc-(pentapeptide)GlcNAc (lipid intermediate II).
  Evidence for the pathway: by sequence model
